Vgll2 (MGI:MGI:2447460)
Organism: Mus musculus
Type: Gene Ontology causal activity model

Annotated activities:
- Vgll2 acts causally upstream of or within skeletal muscle tissue development [direct assay: PMID 14762206]
- Vgll2 acts causally upstream of or within positive regulation of transcription by RNA polymerase II [direct assay: PMID 14762206]
- Vgll2 has protein binding; input Tead1 [physical interaction: PMID 14762206, PMID 17689488]
- Vgll2 has protein binding [physical interaction: PMID 12376544]
- Vgll2 has transcription coactivator activity [direct assay: PMID 12376544]
Other statements:
- Vgll2 (located in cytoplasm (part of myoblast)) [direct assay: PMID 12376544]
- Vgll2 (located in nucleus) [direct assay: PMID 12376544]